Pathway figure: Metabolic capabilities in three new actinobacterial classes
Paper: Insight into the function and evolution of the Wood–Ljungdahl pathway in Actinobacteria. Jian-Yu Jiao, et al. ISME J. 2021 Oct;15(10):3005-3018. PMC8443620, F2
Possible Homo sapiens genes, matched automatically to the figure's text: TH, MAL, ACE

Caption: Genes involved in glycolysis, pentose phosphate pathway, TCA cycle, pyruvate metabolism, WLP, sulfur metabolism, membrane transporters, and other functions are shown. The circles represent the different genes, and are colored by actinobacterial classes. Sectors colored with green, red, or yellow mean that no less than half the MAGs of Ca. Geothermincolia, Ca. Humimicrobiia, and Ca. Aquicultoria, respectively, contain this gene; the white sector means no more than one MAG contains this gene; the black sector means that no less than 2, but less than half the MAGs contain the gene. The numbers inside the circle represent the genes presented in Table S.
